Pathway figure: The Secretory Pathway Kinases
Paper: The Secretory Pathway Kinases. Anju Sreelatha, et al. Biochim Biophys Acta. ;1854(10 0 0):1687-1693. PMC4577305, F2
Candidate Homo sapiens genes, from OCR of the figure and alias matching: FAM20C, DMP1, FGF23, FURIN

Caption: Fam20C phosphorylates FGF23 at Ser180 within an important regulatory motif. This phosphorylation event prevents O-glycosylation of FGF23 at Thr178 by GalNAc-T3, which results in furin-dependent proteolysis and inactivation of FGF23. Fam20C may also regulate FGF23 expression indirectly, via phosphorylation of the SIBLING, DMP1. Phosphorylated DMP1 appears to negatively regulate FGF23 expression. However, the mechanism by which this occurs is currently unknown.
